# FGF21
Organism: Homo sapiens
Identifier: Q9NSA1
Protein name: Fibroblast growth factor 21

Regulation collected from pathway and interaction resources:
- Signalling regulators without a cited paper, each inhibits FGF21: MAPK1, MAPK3, SRC [Wang]
- PPARA (Peroxisome proliferator-activated receptor alpha) induces transcription of FGF21 [ExTRI, GEREDB, NTNU.Curated; PMID 19401423, 20236931, 24424044, 24885573]
- PPARG (Peroxisome proliferator-activated receptor gamma) induces transcription of FGF21 [ExTRI, GEREDB, NTNU.Curated; PMID 17954559, 18467542, 19906798]
- ATF2 (Cyclic AMP-dependent transcription factor ATF-2) induces transcription of FGF21 [ExTRI, KEGG, SIGNOR; PMID 21317437, 25055037]
- NR1D1 (Nuclear receptor subfamily 1 group D member 1) represses transcription of FGF21 [ExTRI, GEREDB, NTNU.Curated; PMID 20018698, 23073827]
- NR1H3 (Oxysterols receptor LXR-alpha) induces transcription of FGF21 [ExTRI, NTNU.Curated; PMID 21889884, 23073827]
- ATF4 (Cyclic AMP-dependent transcription factor ATF-4) induces transcription of FGF21 [ExTRI, HOCOMOCO, JASPAR, KEGG, ReMap, SIGNOR, TRRUST, DoRothEA confidence A; PMID 22233381]
- CREB3L3 (Cyclic AMP-responsive element-binding protein 3-like protein 3) induces transcription of FGF21 [ExTRI, NTNU.Curated; PMID 24424044]
- DNMT3A (DNA (cytosine-5)-methyltransferase 3A) represses transcription of FGF21 [SIGNOR; PMID 29091029]
- MLXIPL (Carbohydrate-responsive element-binding protein) induces transcription of FGF21 [ExTRI, GEREDB, NTNU.Curated; PMID 19660458]
- NR4A1 (Nuclear receptor subfamily 4immunitygroup A member 1) induces transcription of FGF21 [ExTRI, NTNU.Curated; PMID 24885573]
- PPARGC1A (Peroxisome proliferator-activated receptor gamma coactivator 1-alpha) induces transcription of FGF21 [NTNU.Curated; PMID 20018698]
- RXRA (Retinoic acid receptor RXR-alpha) induces transcription of FGF21 [NTNU.Curated; PMID 20236931]
- SREBF1 (Sterol regulatory element-binding protein 1) represses transcription of FGF21 [ExTRI, NTNU.Curated; PMID 21664250]
- THRB (Thyroid hormone receptor beta) induces transcription of FGF21 [ExTRI, NTNU.Curated; PMID 20236931]
- hsa-miR-143 targets the mRNA of FGF21 [miRTarBase; PMID 36602629]
- hsa-miR-149 targets the mRNA of FGF21 [miRTarBase; PMID 27061435]
- Binding partners, no direction known: RPS6 [KEGG]

Intercellular roles and location: ecm, intracellular, ligand, secreted